Category: Hemidesmosome
Organism: Homo sapiens
Source: UniProt location, location

Members (5):
COL17A1, EPPK1, ERBIN, ITGB4, PLEC